One subsystem of Larocque2014 - Clostridium metabolic network reconstruction (BioModels MODEL1407050000), a genome-scale metabolic model of Clostridioides difficile 630: 14 reactions.

1. ATP:N-acetyl-D-glucosamine 6-phosphotransferase, EC 2.7.1.59
   ATP + N-acetyl-beta-D-glucosamine → ADP + N-acetyl-D-glucosamine-6-phosphate  (cytosol)

2. N-acetylglucosamine-6-phosphate deacetylase, EC 3.5.1.25
   H2O + N-acetyl-D-glucosamine-6-phosphate → acetate + D-glucosamine-6-phosphate  (cytosol)

3. glucosamine-6-phosphate deaminase, EC 3.5.99.6
   H2O + D-glucosamine-6-phosphate → ammonia + D-fructose-6-phosphate  (cytosol)

4. phosphoglucosamine mutase, EC 5.4.2.10
   D-glucosamine-6-phosphate → D-glucosamine 1-phosphate  (cytosol)

5. glucosamine-1-phosphate N-acetyltransferase, EC 2.3.1.157
   acetyl-CoA + D-glucosamine 1-phosphate → CoA + N-acetyl-alpha-D-glucosamine 1-phosphate  (cytosol)

6. UDP-N-acetylglucosamine diphosphorylase, EC 2.7.7.23
   UTP + N-acetyl-alpha-D-glucosamine 1-phosphate → diphosphate + UDP-alpha-N-acetyl-D-glucosamine  (cytosol)

7. UDP-N-acetyl-D-glucosamine 2-epimerase (UDP-forming), EC 5.1.3.14
   H2O + UDP-alpha-N-acetyl-D-glucosamine → UDP + N-acetyl-D-mannosamine  (cytosol)

8. ATP:N-acetyl-D-mannosamine 6-phosphotransferase, EC 2.7.1.60
   ATP + N-acetyl-D-mannosamine → ADP + N-acetyl-D-mannosamine-6-phosphate  (cytosol)

9. N-acetyl-D-glucosamine 6-phosphate 2-epimerase, EC 5.1.3.9
   N-acetyl-D-mannosamine-6-phosphate ⇌ N-acetyl-D-glucosamine-6-phosphate  (cytosol)

10. UDP-N-acetylglucosamine 1-carboxyvinyltransferase, EC 2.5.1.7
   phosphoenolpyruvate + UDP-alpha-N-acetyl-D-glucosamine → phosphate + UDP-N-acetylglucosamine-enolpyruvate  (cytosol)

11. UDP-N-acetylmuramate:NAD+ oxidoreductase, EC 1.1.1.158
   NAD+ + UDP-N-acetylmuramate ⇌ NADH + H+ + UDP-N-acetylglucosamine-enolpyruvate  (cytosol)

12. UDP-N-acetylmuramate dehydrogenase, EC 1.1.1.158
   H+ + NADPH + UDP-N-acetylglucosamine-enolpyruvate → NADP+ + UDP-N-acetylmuramate  (cytosol)

13. UDP-N-acetyl-D-glucosamine 2-epimerase, EC 5.1.3.14
   UDP-alpha-N-acetyl-D-glucosamine → UDP-N-acetyl-D-mannosamine  (cytosol)

14. N-acetylneuraminate pyruvate-lyase, EC 4.1.3.3
   N-acetylneuraminate → pyruvate + N-acetyl-D-mannosamine  (cytosol)

Subsystem: Amino sugar and nucleotide sugar metabolism